EC 3.4.21.118: kallikrein 8 (BRENDA) (part 2 of 3)

Shigemasa, K.; Tian, X.; Gu, L.; Tanimoto, H.; Underwood, L.J.; OBrien, T.J.; Ohama, K. Human kallikrein 8 (hK8/TADG-14) expression is associated with an early clinical stage and favorable prognosis in ovarian cancer (2004), Oncol. Rep., 11, 1153-1159.
Organisms: Homo sapiens
Protein: patients with ovarian cancer
Source tissue: epithelium (epithelial ovarian tumor); ovary cancer cell (epithelial ovarian tumor)
Variants: medicine (enzyme expression in epithelial ovarian tumors correlates significantly with favorable patient survival. Use of enzyme as a prognostic marker in patients with ovarian cancer)
Names used: hK8; TADG-14

Sher, Y.P.; Chou, C.C.; Chou, R.H.; Wu, H.M.; Wayne Chang, W.S.; Chen, C.H.; Yang, P.C.; Wu, C.W.; Yu, C.L.; Peck, K. Human kallikrein 8 protease confers a favorable clinical outcome in non-small cell lung cancer by suppressing tumor cell invasiveness (2006), Cancer Res., 66, 11763-11770.
Organisms: Homo sapiens
Substrates and products: Fibronectin + H2O -> ? (proteins produced from KLK8 splice variants modify the extracellular microenvironment by cleaving fibronectin. Degradation of fibronectin by hK8 suppresses integrin signaling and retards cancer cell motility by inhibiting actin polymerization)
Inhibitors (-): shRNA (inhibition of endogenous KLK8 expression, reduces cancer cell invasiveness)
Localisation: cytoplasm
Source tissue: lung cancer cell
Cloning: KLK8 splice variants K8-2 and K8-R amplified and inserted into the pLNCX retroviral vector, CL1-5 cells transfected with each KLK8 splice variant. Expression of hK8 in s.c. tumors in SCID mice by injection of SCID mice s.c. with CL1-5/K8-2 or CL1-5/K8-R cells
Application: medicine (KLK8 overexpression suppresses tumor growth and cancer cell invasion in a mouse model in vivo. Early-stage non-small cell lung cancer patients with high KLK8 expression have a lower recurrence rate than patients with low KLK8 expression. KLK8 can be used as a prognostic marker in early-stage non-small cell lung cancer patients)
Names used: hK8; kallikrein 8 protease; neuropsin; ovasin

Lu, Z.X.; Peng, J.; Su, B. A human-specific mutation leads to the origin of a novel splice form of neuropsin (KLK8), a gene involved in learning and memory (2007), Hum. Mutat., 28, 978-984.
Organisms: Homo sapiens, Macaca mulatta, Pan troglodytes
Protein: KLK8 (O60259) [Homo sapiens]; Q5V9S7 [Macaca mulatta]; Q5V9U8 [Pan troglodytes]
Source tissue: brain [Homo sapiens, Pan troglodytes, Macaca mulatta]; central nervous system [Homo sapiens]; placenta [Homo sapiens]
Variants: a human-specific T to A mutation triggers the change of splicing pattern. Mutation is not only necessary but also sufficient for type II expression [Homo sapiens]
Application: the type II form (longer form) of neuropsin is only expressed in the central nervous system of human. Its origin is less than 5 million years ago. The occurrence of the type II form in human is caused by a human-specific mutation near the novel splicing site. It persists a molecular mechanism for the creation of novel proteins through alternative splicing in the central nervous system during human evolution. Potential importance of the creation of novel splicing forms in the central nervous system in the emergence of human cognition [Homo sapiens]
Names used: neuropsin [Homo sapiens, Pan troglodytes, Macaca mulatta]; type I neuropsin [Pan troglodytes, Macaca mulatta]; type II neuropsin [Homo sapiens]

Singh, J.; Naran, A.; Misso, N.L.; Rigby, P.J.; Thompson, P.J.; Bhoola, K.D. Expression of kallikrein-related peptidases (KRP/hK5, 7, 6, 8) in subtypes of human lung carcinoma (2008), Int. Immunopharmacol., 8, 300-306.
Organisms: Homo sapiens
Localisation: cytoplasm (KRP/hK8 is cytoplasmic in brain, lung and submandibular gland and is present in the cytoplasm of squamous cell carcinoma, small cell carcinoma and carcinoid tumour. Absent from cytoplasm of tumour cells of adenocarcinoma); nucleus (KRP/hK8 is nuclear in glial cells of the brain, in myoepithelial cells of the submandibular gland and in the adenocarcinoma)
Source tissue: brain (present in glial cells); lung; lung adenocarcinoma cell; lung squamous cell carcinoma cell; KRP/hK8 present in lung small cell carcinoma and carcinoid tumour cell; salivary gland
Names used: kallikrein-related peptidase; KRP/hK8

Scott, F.L.; Sun, J.; Whisstock, J.C.; Kato, K.; Bird, P.I. SerpinB6 is an inhibitor of kallikrein-8 in keratinocytes (2007), J. Biochem., 142, 435-442.
Organisms: Homo sapiens, Mus musculus
Substrates and products: Boc-Val-Pro-Arg-4-methylcoumaryl-7-amide + H2O -> Boc-Val-Pro-Arg + 7-amino-4-methylcoumarin [Homo sapiens]
Inhibitors (-): serpinB6 (is a physiologically relevant inhibitor of hK8 in skin. SerpinB6 protects the intracellular compartment of keratinocytes from ectopic hK8) [Homo sapiens]; serpinB6 [Mus musculus]
Localisation: cytoplasm (distributed in keratinocytes in the stratum spinosum and granulosum) [Homo sapiens]
Source tissue: keratinocyte (hK8 and serpinB6 are co-expressed in differentiated primary human keratinocytes) [Homo sapiens]; keratinocyte (interaction between murine serpinB6 and mK8 is at least 10fold faster than that observed for serpinB6 and hK8) [Mus musculus]; skin [Mus musculus, Homo sapiens]
Molecular weight: 35000 Da (immunoblotting) [Homo sapiens]
Names used: hK8 [Homo sapiens]; kallikrein-8 [Mus musculus, Homo sapiens]; KLK8 [Mus musculus, Homo sapiens]; mK8 [Mus musculus]; neuropsin [Mus musculus, Homo sapiens]; PRSS19 [Mus musculus, Homo sapiens]

Kishibe, M.; Bando, Y.; Terayama, R.; Namikawa, K.; Takahashi, H.; Hashimoto, Y.; Ishida-Yamamoto, A.; Jiang, Y.P.; Mitrovic, B.; Perez, D.; Iizuka, H.; Yoshida, S. Kallikrein 8 is involved in skin desquamation in cooperation with other kallikreins (2007), J. Biol. Chem., 282, 5834-5841.
Organisms: Mus musculus, Mus musculus C57BL/6
Protein: C57BL/6 mice [Mus musculus, Mus musculus C57BL/6]
Substrates and products: Boc-Phe-Ser-Arg-4-methylcoumarin-7-amide + H2O -> ? [Mus musculus, Mus musculus C57BL/6]; Boc-Val-Pro-Arg-4-methylcoumarin-7-amide + H2O -> ? [Mus musculus, Mus musculus C57BL/6]; casein + H2O -> ? [Mus musculus, Mus musculus C57BL/6]
Activators (+): 12-O-tetradecanoylphorbol-13-acetate (upregulates Klk8 mRNA 5fold) [Mus musculus]
Source tissue: keratinocyte [Mus musculus]; skin [Mus musculus]
Variants: Klk8-/- mice, show less proliferation and an increase in the number of cell layers in the stratum corneum. Inefficient cleavage of adhesion molecules DSG1 and CDSN in Klk8-/- skin, which contributes to a delay in corneocyte shedding, resulting in hyperkeratosis phenotype [Mus musculus]
Cloning: into the expression cosmid cassette pAxCAwt as a transfer vector for adenovirus preparation, transfection into primary keratinocyte cultures from the skin of Klk8-/- mice [Mus musculus]
Application: medicine (in psoriatic lesion, KLK8 modulates hyperproliferation and prevents excessive hyperkeratosis by shedding the corneocytes) [Mus musculus]
Names used: hK8 [Mus musculus]; neuropsin (expressed from KLK8) [Mus musculus]

Ishikawa, Y.; Horii, Y.; Tamura, H.; Shiosaka, S. Neuropsin (KLK8)-dependent and -independent synaptic tagging in the Schaffer-collateral pathway of mouse hippocampus (2008), J. Neurosci., 28, 843-849.
Organisms: Mus musculus
Protein: male C57BL/6J mice
Activators (+): single tetanus evokes a neuropsin-dependent form that follows downstream signaling into integrin/actin signal and L-type voltage-dependent Ca2+ channel pathway. A neuropsin-independent form of synaptic capture is evoked by a stronger (two) tetanus
Inhibitors (-): NP STOP (neuropsin-specific inhibitor. Single stimulus in S1 during application of NP STOP completely eliminates the late associativity between S0 and S1 synapses. When a strong (four) stimulus in S0 is followed by the application of NP STOP, the late associativity between S0 and S1 synapses is not eliminated)
Source tissue: hippocampus
Variants: neuropsin-deficient mice, are significantly impaired in hippocampus-dependent behavioral memory. Synaptic late associativity is impaired
Application: medicine (occurrence of two synaptic capture mechanisms for a weakly stimulated synapse to acquire persistency (i.e., neuropsin dependent and independent). Neuropsin-dependent late associativity may serve in the acquisition of nonaversive memory (e.g., inquisitive behavior))
Names used: kallikrein-related peptidase 8; KLK8; neuropsin

Pettus, J.R.; Johnson, J.J.; Shi, Z.; Davis, J.W.; Koblinski, J.; Ghosh, S.; Liu, Y.; Ravosa, M.J.; Frazier, S.; Stack, M.S. Multiple kallikrein (KLK 5, 7, 8, and 10) expression in squamous cell carcinoma of the oral cavity (2009), Histol. Histopathol., 24, 197-207.
Organisms: Homo sapiens, Mus musculus
Expression: up-regulated (KLK8 expression is increased 4fold in cell lines with overexpressing urinary type plasminogen activator and receptor versus cell lines with silencing of urinary type plasminogen activator and receptor) [Mus musculus, Homo sapiens]
Source tissue: oral mucosa [Mus musculus, Homo sapiens]; oral squamous cell carcinoma cell [Homo sapiens]; tongue tumor cell [Mus musculus, Homo sapiens]
Names used: KLK8 [Mus musculus, Homo sapiens]; neuropsin [Mus musculus, Homo sapiens]

Chow, T.F.; Crow, M.; Earle, T.; El-Said, H.; Diamandis, E.P.; Yousef, G.M. Kallikreins as microRNA targets: an in silico and experimental-based analysis (2008), Biol. Chem., 389, 731-738.
Organisms: Homo sapiens
Application: molecular biology (miRNAs play a role in the regulation of KLK expression: using a bioinformatics approach 96 strong KLK/miRNA interactions are identified. KLK10 is the most frequently targeted kallikrein, followed by KLK5 and KLK13. KLK1, KLK3, KLK8 and KLK12 do not have strongly predicted miRNA/KLK interactions)
Names used: kallikrein 8

Lu, Z.X.; Huang, Q.; Su, B. Functional characterization of the human-specific (type II) form of kallikrein 8, a gene involved in learning and memory (2009), Cell Res., 19, 259-267.
Organisms: Homo sapiens
Substrates and products: Boc-Phe-Ser-Arg-7-amido-4-methylcoumarin + H2O -> ?; Boc-Val-Leu-Lys-7-amido-4-methylcoumarin + H2O -> ?; Boc-Val-Pro-Arg-7-amido-4-methylcoumarin + H2O -> ?
Inhibitors (-): N-(7-amino-1-chloro-2-oxoheptan-3-yl)-4-methylbenzenesulfonamide
Source tissue: brain (preferential expression of KLK8 type II); embryo (expression in embryo brain samples); embryonic stem cell
Post-translational modification: proteolytic modification (the extra 45 amino acids of KLK8 type II are removed during the enzyme activation process, resulting in the same end-point enzyme as that of type I)
pH optimum: 8.2 (assay at)
Temperature optimum: 37 °C (assay at)
Cloning: recombinant KLK 8 type II is expressed using the baculovirus insect cell system
Names used: kallikrein 8 (type II, human-specific splice form of KLK8)

Planque, C.; Li, L.; Zheng, Y.; Soosaipillai, A.; Reckamp, K.; Chia, D.; Diamandis, E.P.; Goodglick, L. A multiparametric serum kallikrein panel for diagnosis of non-small cell lung carcinoma (2008), Clin. Cancer Res., 14, 1355-1362.
Organisms: Homo sapiens
Source tissue: blood plasma
Application: medicine (clinical value of 11 members of the tissue kallikrein family as potential biomarkers for lung cancer diagnosis are evaluated: Serum specimens from 51 patients with non-small cell lung cancer and from healthy volunteers are collected. Compared with sera from normal subjects, sera of patients with non-small cell lung cancer have lower levels of KLK5, KLK7, KLK8, KLK10, and KLK12, and higher levels of KLK11, KLK13, and KLK14. Expression of KLK11and KLK12 is positively correlated with stage. A multiparametric panel of kallikrein markers for lung cancer diagnosis is provided with relatively good accuracy)
Names used: kallikrein 8; KLK8

Yoshida, S. Klk8, a multifunctional protease in the brain and skin: analysis of knockout mice (2010), Biol. Chem., 391, 375-380.
Organisms: Mus musculus
Function: physiological function (in the hippocampus, Klk8 is involved in activity-dependent synaptic changes such as long-term potentiation. Klk8 is involved in tissue development and rearrangement in the skin)
Expression: up-regulated (oligodendrocytes only express Klk8 mRNA after injury to the central nervous system)
Source tissue: brain; choroid plexus; epidermis (the epidermis of the skin is one of the tissues that exhibits a high level of KLK8 expression); heart; lung; oligodendrocyte (oligodendrocytes only express Klk8 mRNA after injury to the central nervous system); pituitary gland
Names used: KLK8

Ohler, A.; Debela, M.; Wagner, S.; Magdolen, V.; Becker-Pauly, C. Analyzing the protease web in skin: meprin metalloproteases are activated specifically by KLK4, 5 and 8 vice versa leading to processing of proKLK7 thereby triggering its activation (2010), Biol. Chem., 391, 455-460.
Organisms: Homo sapiens
Substrates and products: KLK8 does not degrade and activate promeprin alpha; KLK8 has a strong preference for Arg in P1, and Arg and Lys in P3 position and prefers hydrophobic residues in P2 and small hydrophobic residues in P4 position; promeprin beta + H2O -> meprin beta (KLK8 activates promeprin beta)
Inhibitors (-): pefabloc
Source tissue: skin
Names used: KLK8

Shingaki, K.; Matsuzaki, S.; Taniguchi, M.; Kubo, T.; Fujiwara, T.; Yamamoto, A.; Tamura, H.; Maeda, T.; Ooi, K.; Matsumoto, K.; Shiosaka, S.; Tohyama, M. Molecular mechanism of kallikrein-related peptidase 8/neuropsin-induced hyperkeratosis in inflamed skin (2010), Br. J. Dermatol., 163, 466-475.
Organisms: Homo sapiens, Mus musculus
Function: malfunction (hyperkeratosis and acanthosis in sodium lauryl sulfate-stimulated skin are markedly inhibited in neuropsin knockout mice. Knockdown of KLK8/neuropsin decreases keratin 10 expression) [Mus musculus]; malfunction (knockdown of KLK8/neuropsin increases transcription factor activator protein-2alpha expression) [Homo sapiens]
Expression: up-regulated (neuropsin is upregulated in the epidermis of sodium lauryl sulfate-treated mouse skin) [Mus musculus]; up-regulated (skin inflammation increases KLK8/neuropsin expression in the stratum spinosum) [Homo sapiens]
Source tissue: HaCaT cell [Homo sapiens]; keratinocyte [Homo sapiens]; skin [Mus musculus]; stratum spinosum [Mus musculus]
Names used: kallikrein-related peptidase 8 [Mus musculus, Homo sapiens]; neuropsin [Mus musculus, Homo sapiens]

Eissa, A.; Amodeo, V.; Smith, C.R.; Diamandis, E.P. Kallikrein-related peptidase-8 (KLK8) is an active serine protease in human epidermis and sweat and is involved in a skin barrier proteolytic cascade (2011), J. Biol. Chem., 286, 687-706.
Organisms: Homo sapiens
Natural substrates and products: LL-37 antimicrobial peptide + H2O -> ? (i.e. LLGDFFRKSKEKIGKEFKRIVQRIKDFLRNLVPRTES); pro-kallikrein 1 + H2O -> kallikrein 1; pro-kallikrein 11 + H2O -> kallikrein 11
Substrates and products: benzyloxycarbonyl-Gly-Gly-Arg-7-amido-4-methylcoumarin + H2O -> benzyloxycarbonyl-Gly-Gly-Arg + 7-amino-4-methylcoumarin (1.2% activity compared to tert-butyloxycarbonyl-Val-Pro-Arg-7-amido-4-methylcoumarin); kallikrein 8 shows highest preference for (R/K)(S/T)(A/V) at P1-P1-P2; no activity with Ala-Ala-Pro-Val-7-amido-4-methylcoumarin, Ala-Ala-Pro-Phe-7-amido-4-methylcoumarin, Leu-Leu-Val-Tyr-7-amido-4-methylcoumarin, tosyl-Gly-Pro-Lys-7-amido-4-methylcoumarin, and ter-butyloxycarbonyl-Glu-Lys-Lys-7-amido-4-methylcoumarin; Pro-Phe-Arg-7-amido-4-methylcoumarin + H2O -> Pro-Phe-Arg + 7-amino-4-methylcoumarin (10% activity compared to tert-butyloxycarbonyl-Val-Pro-Arg-7-amido-4-methylcoumarin); tert-butyloxycarbonyl-Gln-Ala-Arg-7-amido-4-methylcoumarin + H2O -> tert-butyloxycarbonyl-Gln-Ala-Arg + 7-amino-4-methylcoumarin (11% activity compared to tert-butyloxycarbonyl-Val-Pro-Arg-7-amido-4-methylcoumarin); tert-butyloxycarbonyl-Gln-Arg-Arg-7-amido-4-methylcoumarin + H2O -> tert-butyloxycarbonyl-Gln-Arg-Arg + 7-amino-4-methylcoumarin (5.0% activity compared to tert-butyloxycarbonyl-Val-Pro-Arg-7-amido-4-methylcoumarin); tert-butyloxycarbonyl-Gln-Gly-Arg-7-amido-4-methylcoumarin + H2O -> tert-butyloxycarbonyl-Gln-Gly-Arg + 7-amino-4-methylcoumarin (1.4% activity compared to tert-butyloxycarbonyl-Val-Pro-Arg-7-amido-4-methylcoumarin); tert-butyloxycarbonyl-Leu-Arg-Arg-7-amido-4-methylcoumarin + H2O -> tert-butyloxycarbonyl-Leu-Arg-Arg + 7-amino-4-methylcoumarin (4.9% activity compared to tert-butyloxycarbonyl-Val-Pro-Arg-7-amido-4-methylcoumarin); tert-butyloxycarbonyl-Leu-Lys-Arg-7-amido-4-methylcoumarin + H2O -> tert-butyloxycarbonyl-Leu-Lys-Arg + 7-amino-4-methylcoumarin (3.9% activity compared to tert-butyloxycarbonyl-Val-Pro-Arg-7-amido-4-methylcoumarin); tert-butyloxycarbonyl-Phe-Ser-Arg-7-amido-4-methylcoumarin + H2O -> tert-butyloxycarbonyl-Phe-Ser-Arg + 7-amino-4-methylcoumarin (4.2% activity compared to tert-butyloxycarbonyl-Val-Pro-Arg-7-amido-4-methylcoumarin); tert-butyloxycarbonyl-Val-Leu-Lys-7-amido-4-methylcoumarin + H2O -> tert-butyloxycarbonyl-Val-Leu-Lys + 7-amino-4-methylcoumarin (3.8% activity compared to tert-butyloxycarbonyl-Val-Pro-Arg-7-amido-4-methylcoumarin); tert-butyloxycarbonyl-Val-Pro-Arg-7-amido-4-methylcoumarin + H2O -> tert-butyloxycarbonyl-Val-Pro-Arg + 7-amino-4-methylcoumarin (100% activity); tosyl-Gly-Pro-Arg-7-amido-4-methylcoumarin + H2O -> tosyl-Gly-Pro-Arg + 7-amino-4-methylcoumarin (1.0% activity compared to tert-butyloxycarbonyl-Val-Pro-Arg-7-amido-4-methylcoumarin)
Metals and ions: Ca2+ (150.2% activity at 10 mM); Mg2+ (142% activity at 10 mM); KLK8 is not influenced by Na+ and K+
Activators (+): kallikrein 5; lysyl endopeptidase; pro-KLK8 is activated by trypsin-like cleavage at Lys32Val33
Inhibitors (-): alpha2-antiplasmin; Aprotinin; chymostatin; KLK8 is not inhibited by EDTA and alpha1-antitrypsin; mature KLK8 activity is attenuated by autocleavage after Arg164; phenylmethylsulfonyl fluoride; Protein C inhibitor; Zn2+ (28.6% residual activity at 10 mM)
KM: 0.0238 mM for tert-butyloxycarbonyl-Val-Pro-Arg-7-amido-4-methylcoumarin (in 100 mM sodium phosphate, 0.01% (v/v) Tween 20, pH 8.5, at 37°C); 0.1165 mM for tert-butyloxycarbonyl-Leu-Arg-Arg-7-amido-4-methylcoumarin (in 100 mM sodium phosphate, 0.01% (v/v) Tween 20, pH 8.5, at 37°C); 0.1407 mM for tert-butyloxycarbonyl-Leu-Lys-Arg-7-amido-4-methylcoumarin (in 100 mM sodium phosphate, 0.01% (v/v) Tween 20, pH 8.5, at 37°C); 0.1533 mM for Pro-Phe-Arg-7-amido-4-methylcoumarin (in 100 mM sodium phosphate, 0.01% (v/v) Tween 20, pH 8.5, at 37°C); 0.1844 mM for tert-butyloxycarbonyl-Gln-Ala-Arg-7-amido-4-methylcoumarin (in 100 mM sodium phosphate, 0.01% (v/v) Tween 20, pH 8.5, at 37°C); 0.2247 mM for tert-butyloxycarbonyl-Gln-Arg-Arg-7-amido-4-methylcoumarin (in 100 mM sodium phosphate, 0.01% (v/v) Tween 20, pH 8.5, at 37°C); 0.2983 mM for tert-butyloxycarbonyl-Phe-Ser-Arg-7-amido-4-methylcoumarin (in 100 mM sodium phosphate, 0.01% (v/v) Tween 20, pH 8.5, at 37°C); 0.3326 mM for tert-butyloxycarbonyl-Val-Leu-Lys-7-amido-4-methylcoumarin (in 100 mM sodium phosphate, 0.01% (v/v) Tween 20, pH 8.5, at 37°C); 0.3699 mM for tert-butyloxycarbonyl-Gln-Gly-Arg-7-amido-4-methylcoumarin (in 100 mM sodium phosphate, 0.01% (v/v) Tween 20, pH 8.5, at 37°C); 0.4312 mM for benzyloxycarbonyl-Gly-Gly-Arg-7-amido-4-methylcoumarin (in 100 mM sodium phosphate, 0.01% (v/v) Tween 20, pH 8.5, at 37°C); 0.6897 mM for tosyl-Gly-Pro-Arg-7-amido-4-methylcoumarin (in 100 mM sodium phosphate, 0.01% (v/v) Tween 20, pH 8.5, at 37°C)
kcat: 1.43 s-1 for tert-butyloxycarbonyl-Gln-Gly-Arg-7-amido-4-methylcoumarin (in 100 mM sodium phosphate, 0.01% (v/v) Tween 20, pH 8.5, at 37°C); 1.49 s-1 for benzyloxycarbonyl-Gly-Gly-Arg-7-amido-4-methylcoumarin (in 100 mM sodium phosphate, 0.01% (v/v) Tween 20, pH 8.5, at 37°C); 1.56 s-1 for tert-butyloxycarbonyl-Leu-Lys-Arg-7-amido-4-methylcoumarin (in 100 mM sodium phosphate, 0.01% (v/v) Tween 20, pH 8.5, at 37°C); 1.62 s-1 for tert-butyloxycarbonyl-Leu-Arg-Arg-7-amido-4-methylcoumarin (in 100 mM sodium phosphate, 0.01% (v/v) Tween 20, pH 8.5, at 37°C); 2.11 s-1 for tosyl-Gly-Pro-Arg-7-amido-4-methylcoumarin (in 100 mM sodium phosphate, 0.01% (v/v) Tween 20, pH 8.5, at 37°C); 3.39 s-1 for tert-butyloxycarbonyl-Gln-Arg-Arg-7-amido-4-methylcoumarin (in 100 mM sodium phosphate, 0.01% (v/v) Tween 20, pH 8.5, at 37°C); 3.57 s-1 for tert-butyloxycarbonyl-Phe-Ser-Arg-7-amido-4-methylcoumarin (in 100 mM sodium phosphate, 0.01% (v/v) Tween 20, pH 8.5, at 37°C); 4.45 s-1 for Pro-Phe-Arg-7-amido-4-methylcoumarin (in 100 mM sodium phosphate, 0.01% (v/v) Tween 20, pH 8.5, at 37°C); 5.75 s-1 for tert-butyloxycarbonyl-Gln-Ala-Arg-7-amido-4-methylcoumarin (in 100 mM sodium phosphate, 0.01% (v/v) Tween 20, pH 8.5, at 37°C); 6.76 s-1 for tert-butyloxycarbonyl-Val-Pro-Arg-7-amido-4-methylcoumarin (in 100 mM sodium phosphate, 0.01% (v/v) Tween 20, pH 8.5, at 37°C); 9.64 s-1 for tert-butyloxycarbonyl-Val-Leu-Lys-7-amido-4-methylcoumarin (in 100 mM sodium phosphate, 0.01% (v/v) Tween 20, pH 8.5, at 37°C)
kcat/KM: 3.05 mM-1 s-1 for tosyl-Gly-Pro-Arg-7-amido-4-methylcoumarin (in 100 mM sodium phosphate, 0.01% (v/v) Tween 20, pH 8.5, at 37°C); 3.45 mM-1 s-1 for benzyloxycarbonyl-Gly-Gly-Arg-7-amido-4-methylcoumarin (in 100 mM sodium phosphate, 0.01% (v/v) Tween 20, pH 8.5, at 37°C); 3.85 mM-1 s-1 for tert-butyloxycarbonyl-Gln-Gly-Arg-7-amido-4-methylcoumarin (in 100 mM sodium phosphate, 0.01% (v/v) Tween 20, pH 8.5, at 37°C); 10.93 mM-1 s-1 for tert-butyloxycarbonyl-Val-Leu-Lys-7-amido-4-methylcoumarin (in 100 mM sodium phosphate, 0.01% (v/v) Tween 20, pH 8.5, at 37°C); 11.12 mM-1 s-1 for tert-butyloxycarbonyl-Leu-Lys-Arg-7-amido-4-methylcoumarin (in 100 mM sodium phosphate, 0.01% (v/v) Tween 20, pH 8.5, at 37°C); 11.96 mM-1 s-1 for tert-butyloxycarbonyl-Phe-Ser-Arg-7-amido-4-methylcoumarin (in 100 mM sodium phosphate, 0.01% (v/v) Tween 20, pH 8.5, at 37°C); 13.91 mM-1 s-1 for tert-butyloxycarbonyl-Leu-Arg-Arg-7-amido-4-methylcoumarin (in 100 mM sodium phosphate, 0.01% (v/v) Tween 20, pH 8.5, at 37°C); 15.1 mM-1 s-1 for tert-butyloxycarbonyl-Gln-Arg-Arg-7-amido-4-methylcoumarin (in 100 mM sodium phosphate, 0.01% (v/v) Tween 20, pH 8.5, at 37°C); 29.02 mM-1 s-1 for Pro-Phe-Arg-7-amido-4-methylcoumarin (in 100 mM sodium phosphate, 0.01% (v/v) Tween 20, pH 8.5, at 37°C); 31.2 mM-1 s-1 for tert-butyloxycarbonyl-Gln-Ala-Arg-7-amido-4-methylcoumarin (in 100 mM sodium phosphate, 0.01% (v/v) Tween 20, pH 8.5, at 37°C); 283.4 mM-1 s-1 for tert-butyloxycarbonyl-Val-Pro-Arg-7-amido-4-methylcoumarin (in 100 mM sodium phosphate, 0.01% (v/v) Tween 20, pH 8.5, at 37°C)
Expression: up-regulated (KLK8 protein expression increases during terminal keratinocyte differentiation)
Source tissue: epidermis; keratinocyte; KLK8 is not secreted by human melanocytes or dermal fibroblasts; stratum corneum; sweat
Post-translational modification: glycoprotein (KLK8 has one glycosylation site at Asn100)
Subunits: x * about 28000, calculated from amino acid sequence; x * about 31000, SDS-PAGE
pH optimum: 8.5
pH range: 7-9
Stability: KLK8 displays 2.5fold higher activity in 100 mM sodium phosphate buffer than in 50 mM Tris-HCl buffer
Storage: -20°C, 0.01 M acetic acid containing 250 mM NaCl, pH 4.76, 1 month, no loss of activity; -80°C, 0.01 M acetic acid containing 250 mM NaCl, pH 4.76, 12 months, no loss of activity
Organic solvents: Tween-20 (KLK8 shows 1.25-fold higher activity when 0.01% Tween-20 is added as a carrier in the reaction mix)
Cloning: expressed in Pichia pastoris strain GS115
Purification: Sepharose column chromatography and Source15S column chromatography and Superdex 200 gel filtration
Names used: kallikrein-related peptidase-8; KLK8

Ramachandran, R.; Eissa, A.; Mihara, K.; Oikonomopoulou, K.; Saifeddine, M.; Renaux, B.; Diamandis, E.; Hollenberg, M.D. Proteinase-activated receptors (PARs): differential signalling by kallikrein-related peptidases KLK8 and KLK14 (2012), Biol. Chem., 393, 421-427.
Organisms: Homo sapiens
Substrates and products: GDDSTPSILPAPRGYPGQV + H2O -> GDDSTPSILPAPR + GYPGQV (the tethered ligand is GYPGQV); GPNSKGRSLIGRLDTPYGGC + H2O -> GPNSKGR + SLIGRLDTPYGC (the tethered ligand is SLIGRL); GTNRSSKGRSLIGKVDGTSHVTGKGVT + H2O -> GTNRSSKGR + SLIGKVDGTSHVTGKGVT (the tethered ligand is SLIGKV); substrate specificity, overview. No activity with NATLDPRSFLLRNPNDKYE. Analysis of processing of synthetic human and rat proteinase-activated receptor 2, PAR2, derived sequences, representing the cleavage activation domain of PAR2, by kallikrein 8 versus kallikrein 14. KLKs 8 and 14 can both cleave the synthetic PAR2 tethered ligand-containing synthetic peptides to unmask a potential receptor-activating sequence, but each KLK exhibits distinct signalling properties via PARs 1 and 2; proteinase-activated receptor 2 peptide precursor + H2O -> ? (the enzyme can unmask a PAR2 receptor-activating sequence from a peptide precursor); Rattus norvegicus proteinase-activated receptor 2 + H2O -> ? (no activity witht the human proteinase-activated receptor 2)
Inhibitors (-): inhibitor screening by molecular modeling and ligand docking study, interactions with the active site, overview
Function: physiological function (human enzyme can activate rat but not human proteinase-activated receptor 2, PAR2, calcium signalling, and the enzyme is not able to stimulate human PAR2 clustering and internalization. In human kidney-derived HEK cells, the enzyme is not able to signal via either PAR1 or PAR2. Also KLK8 is not able to activate MAP kinase and does not trigger interactions between human PAR2 and beta-arrestins)
pH optimum: 8 (assay at)
Temperature optimum: 37 °C (assay at)
Names used: KLK8

Azam, S.; Raza, S. Structure modeling and hybrid virtual screening study of Alzheimers associated protease kallikrein 8 for the identification of novel inhibitors (2014), Med. Chem. Res., 23, 3516-3527.
Organisms: Homo sapiens
Inhibitors (-): 1-(3,5-difluorophenyl)-5-hydroxy-7-(4-hydroxy-3,5-dimethoxyphenyl)-6,7-dihydro-1H-pyrrolo[3,2-b] pyridine-3-carboxylic acid (i.e. ZINC61720639); 2-[[5-(2-chlorophenyl)-4-imino-3-methyl-4,5-dihydro-1H-pyrazolo[3,4-d]pyrimidin-6-yl]sulfanyl]-N-(2,5-dimethoxyphenyl)acetamide; 4,4'-[pentane-1,5-diylbis(oxy)]bis(3,5-dibromobenzenecarboximidamide); 4-amino-N3-[(2R)-1-(tert-butylamino)-1-oxopropan-2-yl]-N3-(3-chloro-4-fluorophenyl)-2H-pyrrole-3,5-dicarboxamide; N-[[5-([2-[(4-bromo-2-fluorophenyl)amino]-2-oxoethyl]sulfanyl)-4-methyl-4H-1,2,4-triazol-3-yl]methyl]furan-2-carboxamide
Function: physiological function (chymotrypsin like serine protease kallikrein 8 is an extracellular serine protease which is responsible for nerve growth, and degeneration and nervous plasticity are associated with Alzheimer's disease)
Localisation: extracellular
Source tissue: brain; skin
Names used: Alzheimers associated protease; kallikrein 8; KLK8

Iinuma, S.; Kishibe, M.; Saito, N.; Igawa, S.; Honma, M.; Takahashi, H.; Bando, Y.; Yoshida, S.; Iizuka, H.; Ishida-Yamamoto, A. Klk8 is required for microabscess formation in a mouse imiquimod model of psoriasis (2015), Exp. Dermatol., 24, 887-889 .
Organisms: Mus musculus
Protein: Klk8 (Q61955)
Function: physiological function (no statistically significant difference is observed in the number of Ki-67-positive keratinocytes between wild-type and Klk8 knockout mice, nor is epidermal thickness affected in Klk8 knockout mice. Topical application of imiquimod on the ear of wild-type mice results in increased ear thickness, which is significantly reduced in Klk8 knockout mice from day 5 post-treatment. The reduced ear swelling is mostly due to the decrease in dermal inflammatory cell infiltration and oedema rather than epidermal acanthosis)
Expression: up-regulated (expression of Klk8 in the imiquimod-treated skin is significantly higher than that in untreated skin)
Localisation: cytoplasm (localized both in cytoplasmic and intercellular areas); extracellular (localized both in cytoplasmic and intercellular areas)
Source tissue: epidermis (upper epidermis); skin (expression of Klk8 in the imiquimod-treated skin is significantly higher than that in untreated skin)
Application: medicine (imiquimod-treated skin of wild-type mice shows characteristic neutrophil microabscess formation in the epidermis, which is markedly reduced in Klk8 knockout mice. Klk8 is crucial for microabscess formation in the upper epidermis, where Klk8 is significantly involved in IL-36 expression)
Names used: KLK8

Wang, H.; Lin, C.; Pan, T.; Yeh, C. Increase of serum kallikrein-8 level after long-term telbivudine treatment (2018), In Vivo, 32, 955-960 .
Organisms: Homo sapiens
Protein: KLK8 (O60259)
Source tissue: blood serum
Application: medicine (in hepatitis B patients, both serum KLK8 protein and estimated glomerular filtration rate increase significantly after long-term telbivudine treatment. No direct correlation is found between KLK8 increase and estimated glomerular filtration rate change. Estimated glomerular filtration rate change is positively associated with post-treatment KLK8 levels following adjustment for body height)

Raza, S.; Ranaghan, K.E.; van der Kamp, M.W.; Woods, C.J.; Mulholland, A.J.; Azam, S.S. Visualizing protein-ligand binding with chemical energy-wise decomposition (CHEWD) application to ligand binding in the kallikrein-8 S1 site (2019), J. Comput. Aided Mol. Des., 33, 461-475 .
Organisms: Homo sapiens
Protein: KLK8 (O60259)
Inhibitors (-): 1-(2-bromobenzene-1-sulfonyl)-5-methyl-3-(2-methyl-4,5-dihydro-1H-imidazol-4-yl)-1H-indole (compound is a promising lead for development of novel kallikrein-8 inhibitors. It binds stably to the kallikrein-8 S1 binding site)
Application: analysis (binding assessment of ligands to kallikrein-8 using a residue-wise decomposition of the binding energy. Use of chemical energy-wise decomposition or CHEWD for residue-wise decomposition of binding energies)

Cerqueira, C.; Samperio Ventayol, P.; Vogeley, C.; Schelhaas, M. Kallikrein-8 proteolytically processes human papillomaviruses in the extracellular space to facilitate entry into host cells (2015), J. Virol., 89, 7038-7052 .
Organisms: Homo sapiens
Protein: KLK8 (O60259)
Substrates and products: papillomavirus major capsid protein L1 + H2O -> ?
Function: physiological function (during entry of human papillomaviruses into host cells, the major capsid protein L1 undergoes proteolytic cleavage during entry of the host cell. At least two proteolytic cleavages of L1 are observed, one of which is independent of the low-pH environment of endosomes and mediated by kallikrein-8. KLK8-mediated cleavage is crucial for further conformational changes exposing an important epitope of the minor capsid protein L2. KLK8-mediated cleavage of L1 likely facilitates access to L2, located in the capsid lumen, and potentially uncoating)
Source tissue: HeLa cell

Cao, B.; Yu, Q.; Zhao, W.; Tang, Z.; Cong, B.; Du, J.; Lu, J.; Zhu, X.; Ni, X. Kallikrein-related peptidase 8 is expressed in myocardium and induces cardiac hypertrophy (2016), Sci. Rep., 7, 20024 .
Organisms: Rattus norvegicus
Protein: Klk8 (O88780)
Function: physiological function (both intra-cardiac adenovirus-mediated and transgenic-mediated KLK8 overexpression leads to cardiac hypertrophy in vivo. In primary neonatal rat cardiomyocytes, KLK8 knockdown inhibits phenylephrine-induced cardiomyocyte hypertrophy, whereas KLK8 overexpression promotes cardiomyocyte hypertrophy via a serine protease activity-dependent but kinin receptor-independent pathway. KLK8 overexpression increases epidermal growth factor production, which is blocked by the inhibitors of serine protease. EGF receptor antagonist and EGFR knockdown reverse the hypertrophy induced by KLK8 overexpression. KLK8-induced cardiomyocyte hypertrophy is also significantly decreased by blocking the protease-activated receptor PAR1 or PAR2 pathway)
Source tissue: cardiomyocyte (primary cardiomyocyte); myocardium (KLK8 expression is upregulated in left ventricle of cardiac hypertrophy models)